Curated chemical-gene interactions, Comparative Toxicogenomics Database
Organism: organism not stated

Effects on cell and tissue processes:
- the compound results in decreased sensory perception of bitter taste (PMID 22670770)

Compound: 2,3-bis(3'-hydroxybenzyl)butane-1,4-diol (MeSH C029498)
